# Oprd1
Organism: Mus musculus
Protein name: Delta-type opioid receptor

Ligands in cell-cell communication lists:
Penk (Proenkephalin-A): listed by Baccin 2020, Cain 2020, CellChatDB v2, ConnectomeDB2025, LIANA mouse consensus, NeuronChatDB, NicheNet v1, OmniPath ligrecextra, Skelly 2018; OPIOID signalling; secreted signaling; KEGG: mmu04080; Neuropeptide; inferred from the human pair; stimulation; secreted ligand; curators' verdict: not expressed; PMID 39009835, 9686407, 15082510
Pomc (Pro-opiomelanocortin): listed by Baccin 2020, Cain 2020, CellChatDB v2, CellTalkDB, ConnectomeDB2025, LIANA mouse consensus, NicheNet v1, OmniPath ligrecextra, Skelly 2018; OPIOID signalling; secreted signaling; KEGG: mmu04080; inferred from the human pair; stimulation; secreted ligand; curators' verdict: not expressed; PMID 15464143, 23800967, 9686407
Pdyn (Proenkephalin-B): listed by Baccin 2020, Cain 2020, CellChatDB v2, ConnectomeDB2025, LIANA mouse consensus, NeuronChatDB, NicheNet v1, Skelly 2018; OPIOID signalling; secreted signaling; KEGG: mmu04080; Neuropeptide; inferred from the human pair; secreted ligand; curators' verdict: not expressed; PMID 8624732, 9686407
Gnai2 (Guanine nucleotide-binding protein G(i) subunit alpha-2): listed by Baccin 2020, Cain 2020, CellTalkDB, LIANA mouse consensus, OmniPath ligrecextra, Skelly 2018; membrane ligand; curators' verdict: not expressed; PMID 1671672
Cxcl13 (C-X-C motif chemokine 13): listed by Cain 2020, LIANA mouse consensus, NicheNet v1, OmniPath ligrecextra, Skelly 2018; predicted; PMID 32196115
Cxcl12 (Stromal cell-derived factor 1): listed by CellTalkDB, NicheNet v1; predicted; PMID 17049756
A2ANF0: listed by OmniPath ligrecextra; stimulation; PMID 9686407, 8624732
Agt (Angiotensinogen): listed by NicheNet v1; predicted
Anxa1 (Annexin A1): listed by NicheNet v1; predicted
Apln (Apelin): listed by NicheNet v1; predicted
App (Amyloid-beta precursor protein): listed by NicheNet v1; predicted
C3 (Complement C3): listed by NicheNet v1; predicted
Ccl19 (C-C motif chemokine 19): listed by NicheNet v1; predicted
Ccl20 (C-C motif chemokine 20): listed by NicheNet v1; predicted
Ccl21a (C-C motif chemokine 21a): listed by NicheNet v1; predicted
Ccl25 (C-C motif chemokine 25): listed by NicheNet v1; predicted
Ccl28 (C-C motif chemokine 28): listed by NicheNet v1; predicted
Ccl5 (C-C motif chemokine 5): listed by NicheNet v1; predicted
Cort (Cortistatin): listed by NicheNet v1; predicted
Cxcl1 (Growth-regulated alpha protein): listed by NicheNet v1; predicted
Cxcl10 (C-X-C motif chemokine 10): listed by NicheNet v1; predicted
Cxcl11 (C-X-C motif chemokine 11): listed by NicheNet v1; predicted
Cxcl16 (C-X-C motif chemokine 16): listed by NicheNet v1; predicted
Cxcl2 (C-X-C motif chemokine 2): listed by NicheNet v1; predicted
Cxcl5 (C-X-C motif chemokine 5): listed by NicheNet v1; predicted
Cxcl9 (C-X-C motif chemokine 9): listed by NicheNet v1; predicted
Gal (Galanin peptides): listed by NicheNet v1; predicted
Gm13306: listed by NicheNet v1; predicted
Hc: listed by NicheNet v1; predicted
Hebp1 (Heme-binding protein 1): listed by NicheNet v1; predicted
Insl5 (Insulin-like peptide INSL5): listed by NicheNet v1; predicted
Kng1 (Kininogen-1): listed by NicheNet v1; predicted
Nms (Neuromedin-S): listed by NicheNet v1; predicted
Nmu (Neuromedin-U): listed by NicheNet v1; predicted
Npb (Neuropeptide B): listed by NicheNet v1; predicted
Npw: listed by NicheNet v1; predicted
Npy (Pro-neuropeptide Y): listed by NicheNet v1; predicted
Pf4 (Platelet factor 4): listed by NicheNet v1; predicted
Pmch (Pro-MCH): listed by NicheNet v1; predicted
Pnoc (Prepronociceptin): listed by NicheNet v1; predicted
Ppbp: listed by NicheNet v1; predicted
Ppy (Pancreatic polypeptide prohormone): listed by NicheNet v1; predicted
Pyy (Peptide YY): listed by NicheNet v1; predicted
Rln3 (Relaxin-3): listed by NicheNet v1; predicted
Saa1 (Serum amyloid A-1 protein): listed by NicheNet v1; predicted
Sst (Somatostatin): listed by NicheNet v1; predicted
Tac1 (Protachykinin-1): listed by NicheNet v1; predicted
b-Endorphin (made or released through Pomc): listed by CellChatDB v2; OPIOID signalling; non-protein signaling; PMID 29934561, 34724150